Dolichyl D-glucosyl phosphate (cpd21701) in ModelSEED biochemistry

KEGG G10618

Consumed in:
- (GlcNAc)2(Man)9(PP-Dol)1 + Dolichyl D-glucosyl phosphate <=> Dolichyl phosphate + (Glc)1(GlcNAc)2(Man)9(PP-Dol)1 (rxn31502)
- (Glc)1(GlcNAc)2(Man)9(PP-Dol)1 + Dolichyl D-glucosyl phosphate <=> Dolichyl phosphate + (Glc)2(GlcNAc)2(Man)9(PP-Dol)1 (rxn31503)
- (Glc)2(GlcNAc)2(Man)9(PP-Dol)1 + Dolichyl D-glucosyl phosphate <=> Dolichyl phosphate + (Glc)3(GlcNAc)2(Man)9(PP-Dol)1 (rxn31504)